Reaction: beta-L-arabinose 1-phosphate + H(+) + ADP = L-arabinose + ATP
Mass and charge balanced.

The same reaction in each source database:
- KEGG: ATP + L-Arabinose <=> ADP + beta-L-Arabinose 1-phosphate
- Rhea: L-arabinose + ATP = beta-L-arabinose 1-phosphate + ADP + H(+)
- ModelSEED: ATP + L-Arabinose = ADP + H+ + beta-L-Arabinose 1-phosphate

Names: ATP:L-arabinose 1-phosphotransferase; R01754; L-arabinokinase
EC numbers: 2.7.1.46 (L-arabinokinase)
Source identifiers: KEGG R01754, Rhea 20153, ModelSEED rxn01287
MetaNetX MNXR107155
